Organism: Salmonella agona (strain SL483)

Sub-pathway: CTP from UDP
Step 2 of 2: CTP synthase, gene pyrG (SeAg_B3086), UniProt B5F4P0, EC 6.3.4.2
  UTP + L-glutamine + ATP + H2O = CTP + L-glutamate + ADP + phosphate + 2 H(+) [RHEA:26426]
  L-glutamine + H2O = L-glutamate + NH4(+) [RHEA:15889]
  UTP + NH4(+) + ATP = CTP + ADP + phosphate + 2 H(+) [RHEA:16597]
  Regulation: Allosterically activated by GTP, when glutamine is the substrate; GTP has no effect on the reaction when ammonia is the substrate. The allosteric effector GTP functions by stabilizing the protein conformation that binds the tetrahedral intermediate(s) formed during glutamine hydrolysis. Inhibited by the product CTP, via allosteric rather than competitive inhibition.
  Function: Catalyzes the ATP-dependent amination of UTP to CTP with either L-glutamine or ammonia as the source of nitrogen. Regulates intracellular CTP levels through interactions with the four ribonucleotide triphosphates.
  Evidence for the pathway: by sequence model

Pathway: CTP biosynthesis via de novo pathway (pyrimidine metabolism) in Salmonella agona (strain SL483).
